Arabidopsis thaliana: enzymatic reactions outside pathways, EC 4.6

Source: AraCyc

Reactions:
- a 1-phosphatidyl-1D-myo-inositol <=> a 1,2-diacyl-sn-glycerol + D-myo-inositol 1,2-cyclic phosphate (EC 4.6.1.13; 3.1.4.10-RXN)
   enzyme: phosphatidylinositol diacylglycerol-lyase, encoded by AT4G34930.1, AT4G34920.1, AT4G38690.1; evidence: computational
- FAD <=> AMP + riboflavin cyclic-4',5'-phosphate (EC 4.6.1.15; RXN-11695)
   enzyme: FAD-AMP lyase (cyclizing)<p, encoded by AT1G48430.1, AT3G17770.1; evidence: computational
- GTP <=> cyclic-GMP + diphosphate (EC 4.6.1.2; GUANYLCYC-RXN)
   enzyme: guanylate cyclase, encoded by AT5G05930.1; evidence: computational
